SPTLC1: innate immunity interactions
Curated in InnateDB. Organism: Homo sapiens.

- ADRB2 interacts with SPTLC1 (physical association). coimmunoprecipitation, epithelial cell, embryonic kidney cell line, PMID 23798571; affinity chromatography technology, PMID 23798571